Compartmentalization of the penicillin biosynthetic pathway
Regulation and compartmentalization of β‐lactam biosynthesis. Juan F. Martín, et al. Microb Biotechnol. 2010 May;3(3):285-299. PMC3815371, F4

Compartmentalization of the penicillin biosynthetic pathway. Schematic representation showing the enzymatic steps and organelles involved in the penicillin biosynthetic pathway. (1) ACV synthetase; (2) IPN synthase; (3) IPN acyltransferase; (4) Phenylacetyl‐CoA (aryl‐CoA) ligase. αAA, l‐α‐aminoadipic acid; Cys, l‐cysteine; Val, l‐valine; PAA, phenylacetic acid; PAA‐CoA, phenylacetil‐CoA; PenG, benzylpenicillin.
